Pathway: Growth hormone synthesis, secretion and action - Homo sapiens (human)
KEGG pathway hsa04935
Organism: Homo sapiens (human) (Eukaryotes > Animals > Mammals > Primates)
Class: Organismal Systems > Endocrine system

Growth hormone (GH) is a peptide hormone secreted from the anterior pituitary and plays a critical role in cell growth, development, and metabolism throughout the body. GH secretion occurs episodically and is primarily under the control of two hypothalamic neuroendocrine hormones: GH-releasing hormone (GHRH), which stimulates GH secretion, and somatostatin, which inhibits GH secretion. GHRH interacts with a G protein-coupled receptor (GHRHR) in somatotroph cells to activate the cAMP signaling pathway, which leads to increased GH mRNA transcription and release. Once released into the circulation, GH binds to cell-surface GHR in target tissues such as liver, muscle, bone, and adipose tissue. Binding leads to activation of JAK2 that in turn triggers an array of signaling cascade including Raf-MEK-ERK, PI3K-Akt, and STAT5. ERK, Akt, and STAT5 all promote growth via the synthesis and secretion of IGF-1.

## Interactions and regulation
  Key: -> activation, -| inhibition, => induced expression, =| repressed expression, --- binding, -+- dissociation, ..> indirect effect, -/- lost interaction, ... state change.
  GHRH -> GHRHR
  GHRHR -> GNAS
  GNAS -> ADCY1 group (ADCY1, ADCY2, ADCY3, ADCY5, ADCY6, ADCY7, ADCY8, ADCY9, ADCY4, ADCY10)
  ADCY1 group -> 3',5'-Cyclic AMP
  3',5'-Cyclic AMP -> PRKACA/PRKACB/PRKACG
  PRKACA/PRKACB/PRKACG -> CREB3 group (CREB3, CREB1, ATF2, ATF6B, CREB3L4, ATF4, CREB3L2, CREB3L3, CREB3L1, CREB5) (phosphorylation)
  PRKACA/PRKACB/PRKACG -> CACNA1C group (CACNA1C, CACNA1D, CACNA1F, CACNA1S) (indirect effect)
  CREB3 group => POU1F1; FOS
  FOS => CSH1 group (CSH1, CSH2, GH1, GH2)
  POU1F1 => CSH1 group
  SST -> SSTR1 group (SSTR1, SSTR2, SSTR3, SSTR5)
  SSTR1 group -> GNAI1/GNAI2/GNAI3
  GNAI1/GNAI2/GNAI3 -| ADCY1 group
  GHRL -> GHSR
  GHSR -> GNA11/GNAQ
  GHSR --- MRAP2
  GNA11/GNAQ -> PLCB1 group (PLCB1, PLCB2, PLCB3, PLCB4)
  PLCB1 group -> Diacylglycerol; D-myo-Inositol 1,4,5-trisphosphate
  Diacylglycerol -> PRKCA/PRKCB/PRKCG
  D-myo-Inositol 1,4,5-trisphosphate -> ITPR1/ITPR2/ITPR3
  Calcium cation -> PRKCA/PRKCB/PRKCG
  PRKCA/PRKCB/PRKCG -> CACNA1C group
  CSH1 group -> GHR
  GHR -> JAK2
  JAK2 -> PLCG1/PLCG2; SHC2 group (SHC2, SHC4, SHC3, SHC1); STAT1 group (STAT1, STAT3, STAT5A, STAT5B); IRS1/IRS4/IRS2; PTK2
  PLCG1/PLCG2 -> Diacylglycerol; D-myo-Inositol 1,4,5-trisphosphate
  SHC2 group -> GRB2
  GRB2 -> SOS1/SOS2
  SOS1/SOS2 -> HRAS/KRAS/NRAS
  HRAS/KRAS/NRAS -> RAF1
  RAF1 -> MAP2K1/MAP2K2 (phosphorylation)
  MAP2K1/MAP2K2 -> MAPK1/MAPK3 (phosphorylation)
  MAPK1/MAPK3 => IGF1; JUNB; SOCS1/SOCS2/SOCS3; IGFALS; FOS; IGFBP3
  IRS1/IRS4/IRS2 -> PIK3CA group (PIK3CA, PIK3CB, PIK3CD, PIK3R1, PIK3R2, PIK3R3)
  PIK3CA group -> AKT3/AKT1/AKT2
  AKT3/AKT1/AKT2 -| GSK3B
  AKT3/AKT1/AKT2 -> MTOR (indirect effect)
  MTOR => IGF1; JUNB; SOCS1/SOCS2/SOCS3; IGFALS; FOS; IGFBP3
  GSK3B =| IGF1; JUNB; SOCS1/SOCS2/SOCS3; IGFALS; FOS; IGFBP3
  STAT1 group => IGF1; JUNB; SOCS1/SOCS2/SOCS3; IGFALS; FOS; IGFBP3
  PTK2 -> BCAR1; CRK/CRKL
  CRK/CRKL -> MAP3K1
  MAP3K1 -> MAP2K3/MAP2K6/MAP2K4 (phosphorylation)
  MAP2K3/MAP2K6/MAP2K4 -> MAPK8/MAPK9/MAPK10; MAPK14 group (MAPK14, MAPK11, MAPK13, MAPK12) (phosphorylation)
  BCAR1 -> MAP3K1

## Genes
  AKT3 (10000): AKT serine/threonine kinase 3 [K04456; EC 2.7.11.1]
  CREB3 (10488): cAMP responsive element binding protein 3 [K09048]
  ADCY1 (107): adenylate cyclase 1 [K08041; EC 4.6.1.1]
  ADCY2 (108): adenylate cyclase 2 [K08042; EC 4.6.1.1]
  ADCY3 (109): adenylate cyclase 3 [K08043; EC 4.6.1.1]
  P3R3URF-PIK3R3 (110117499): P3R3URF-PIK3R3 readthrough [K02649]
  ADCY5 (111): adenylate cyclase 5 [K08045; EC 4.6.1.1]
  ADCY6 (112): adenylate cyclase 6 [K08046; EC 4.6.1.1]
  MRAP2 (112609): melanocortin 2 receptor accessory protein 2 [K25968]
  ADCY7 (113): adenylate cyclase 7 [K08047; EC 4.6.1.1]
  ADCY8 (114): adenylate cyclase 8 [K08048; EC 4.6.1.1]
  ADCY9 (115): adenylate cyclase 9 [K08049; EC 4.6.1.1]
  CREB1 (1385): cAMP responsive element binding protein 1 [K05870]
  ATF2 (1386): activating transcription factor 2 [K04450]
  CREBBP (1387): CREB binding lysine acetyltransferase [K04498; EC 2.3.1.48]
  ATF6B (1388): activating transcription factor 6 beta [K09049]
  CRK (1398): CRK proto-oncogene, adaptor protein [K04438]
  CRKL (1399): CRK like proto-oncogene, adaptor protein [K04438]
  MAPK14 (1432): mitogen-activated protein kinase 14 [K04441; EC 2.7.11.24]
  CSH1 (1442): chorionic somatomammotropin hormone 1 [K05438]
  CSH2 (1443): chorionic somatomammotropin hormone 2 [K05438]
  CSHL1 (1444): chorionic somatomammotropin hormone like 1 [K05438]
  CREB3L4 (148327): cAMP responsive element binding protein 3 like 4 [K09048]
  ADCY4 (196883): adenylate cyclase 4 [K08044; EC 4.6.1.1]
  EP300 (2033): EP300 lysine acetyltransferase [K04498; EC 2.3.1.48]
  AKT1 (207): AKT serine/threonine kinase 1 [K04456; EC 2.7.11.1]
  AKT2 (208): AKT serine/threonine kinase 2 [K04456; EC 2.7.11.1]
  PLCB1 (23236): phospholipase C beta 1 [K05858; EC 3.1.4.11]
  FOS (2353): Fos proto-oncogene, AP-1 transcription factor subunit [K04379]
  MTOR (2475): mechanistic target of rapamycin kinase [K07203; EC 2.7.11.1]
  SHC2 (25759): SHC adaptor protein 2 [K06279, K17447]
  GH1 (2688): growth hormone 1 [K05438]
  GH2 (2689): growth hormone 2 [K05438]
  GHR (2690): growth hormone receptor [K05080]
  GHRH (2691): growth hormone releasing hormone [K05260]
  GHRHR (2692): growth hormone releasing hormone receptor [K04584]
  GHSR (2693): growth hormone secretagogue receptor [K04284]
  GNA11 (2767): G protein subunit alpha 11 [K04635]
  GNAI1 (2770): G protein subunit alpha i1 [K04630]
  GNAI2 (2771): G protein subunit alpha i2 [K04630]
  GNAI3 (2773): G protein subunit alpha i3 [K04630]
  GNAQ (2776): G protein subunit alpha q [K04634]
  GNAS (2778): GNAS complex locus [K04632]
  GRB2 (2885): growth factor receptor bound protein 2 [K04364]
  GSK3B (2932): glycogen synthase kinase 3 beta [K03083; EC 2.7.11.26]
  HRAS (3265): HRas proto-oncogene, GTPase [K02833]
  IGF1 (3479): insulin like growth factor 1 [K05459]
  IGFALS (3483): insulin like growth factor binding protein acid labile subunit [K17256]
  IGFBP3 (3486): insulin like growth factor binding protein 3 [K10138]
  IRS1 (3667): insulin receptor substrate 1 [K16172]
  ITPR1 (3708): inositol 1,4,5-trisphosphate receptor type 1 [K04958]
  ITPR2 (3709): inositol 1,4,5-trisphosphate receptor type 2 [K04959]
  ITPR3 (3710): inositol 1,4,5-trisphosphate receptor type 3 [K04960]
  JAK2 (3717): Janus kinase 2 [K04447; EC 2.7.10.2]
  JUNB (3726): JunB proto-oncogene, AP-1 transcription factor subunit [K09028]
  KRAS (3845): KRAS proto-oncogene, GTPase [K07827]
  SHC4 (399694): SHC adaptor protein 4 [K06279, K17449]
  MAP3K1 (4214): mitogen-activated protein kinase kinase kinase 1 [K04416; EC 2.7.11.25]
  ATF4 (468): activating transcription factor 4 [K04374]
  NRAS (4893): NRAS proto-oncogene, GTPase [K07828]
  GHRL (51738): ghrelin and obestatin prepropeptide [K05254]
  PIK3CA (5290): phosphatidylinositol-4,5-bisphosphate 3-kinase catalytic subunit alpha [K00922; EC 2.7.1.153]
  PIK3CB (5291): phosphatidylinositol-4,5-bisphosphate 3-kinase catalytic subunit beta [K00922; EC 2.7.1.153]
  PIK3CD (5293): phosphatidylinositol-4,5-bisphosphate 3-kinase catalytic subunit delta [K00922; EC 2.7.1.153]
  PIK3R1 (5295): phosphoinositide-3-kinase regulatory subunit 1 [K02649]
  PIK3R2 (5296): phosphoinositide-3-kinase regulatory subunit 2 [K02649]
  PLCB2 (5330): phospholipase C beta 2 [K05858; EC 3.1.4.11]
  PLCB3 (5331): phospholipase C beta 3 [K05858; EC 3.1.4.11]
  PLCB4 (5332): phospholipase C beta 4 [K05858; EC 3.1.4.11]
  PLCG1 (5335): phospholipase C gamma 1 [K01116; EC 3.1.4.11]
  SHC3 (53358): SHC adaptor protein 3 [K06279, K17448]
  PLCG2 (5336): phospholipase C gamma 2 [K05859; EC 3.1.4.11]
  POU1F1 (5449): POU class 1 homeobox 1 [K09363]
  PRKACA (5566): protein kinase cAMP-activated catalytic subunit alpha [K04345; EC 2.7.11.11]
  PRKACB (5567): protein kinase cAMP-activated catalytic subunit beta [K04345; EC 2.7.11.11]
  PRKACG (5568): protein kinase cAMP-activated catalytic subunit gamma [K04345; EC 2.7.11.11]
  PRKCA (5578): protein kinase C alpha [K02677; EC 2.7.11.13]
  PRKCB (5579): protein kinase C beta [K02677, K19662; EC 2.7.11.13, 2.7.11.13]
  ADCY10 (55811): adenylate cyclase 10 [K11265; EC 4.6.1.1]
  PRKCG (5582): protein kinase C gamma [K02677, K19663; EC 2.7.11.13, 2.7.11.13]
  MAPK1 (5594): mitogen-activated protein kinase 1 [K04371; EC 2.7.11.24]
  MAPK3 (5595): mitogen-activated protein kinase 3 [K04371; EC 2.7.11.24]
  MAPK8 (5599): mitogen-activated protein kinase 8 [K04440; EC 2.7.11.24]
  MAPK11 (5600): mitogen-activated protein kinase 11 [K04441; EC 2.7.11.24]
  MAPK9 (5601): mitogen-activated protein kinase 9 [K04440; EC 2.7.11.24]
  MAPK10 (5602): mitogen-activated protein kinase 10 [K04440; EC 2.7.11.24]
  MAPK13 (5603): mitogen-activated protein kinase 13 [K04441; EC 2.7.11.24]
  MAP2K1 (5604): mitogen-activated protein kinase kinase 1 [K04368; EC 2.7.12.2]
  MAP2K2 (5605): mitogen-activated protein kinase kinase 2 [K04369; EC 2.7.12.2]
  MAP2K3 (5606): mitogen-activated protein kinase kinase 3 [K04432; EC 2.7.12.2]
  MAP2K6 (5608): mitogen-activated protein kinase kinase 6 [K04433; EC 2.7.12.2]
  PTK2 (5747): protein tyrosine kinase 2 [K05725; EC 2.7.10.2]
  RAF1 (5894): Raf-1 proto-oncogene, serine/threonine kinase [K04366; EC 2.7.11.1]
  MAPK12 (6300): mitogen-activated protein kinase 12 [K04441; EC 2.7.11.24]
  MAP2K4 (6416): mitogen-activated protein kinase kinase 4 [K04430; EC 2.7.12.2]
  SHC1 (6464): SHC adaptor protein 1 [K06279]
  CREB3L2 (64764): cAMP responsive element binding protein 3 like 2 [K09048]
  SOS1 (6654): SOS Ras/Rac guanine nucleotide exchange factor 1 [K03099]
  SOS2 (6655): SOS Ras/Rho guanine nucleotide exchange factor 2 [K03099]
  SST (6750): somatostatin [K05237]
  SSTR1 (6751): somatostatin receptor 1 [K04217]
  SSTR2 (6752): somatostatin receptor 2 [K04218]
  SSTR3 (6753): somatostatin receptor 3 [K04219]
  SSTR5 (6755): somatostatin receptor 5 [K04221]
  STAT1 (6772): signal transducer and activator of transcription 1 [K11220]
  STAT3 (6774): signal transducer and activator of transcription 3 [K04692]
  STAT5A (6776): signal transducer and activator of transcription 5A [K11223]
  STAT5B (6777): signal transducer and activator of transcription 5B [K11224]
  CACNA1C (775): calcium voltage-gated channel subunit alpha1 C [K04850]
  CACNA1D (776): calcium voltage-gated channel subunit alpha1 D [K04851]
  CACNA1F (778): calcium voltage-gated channel subunit alpha1 F [K04853]
  CACNA1S (779): calcium voltage-gated channel subunit alpha1 S [K04857]
  CREB3L3 (84699): cAMP responsive element binding protein 3 like 3 [K09048]
  IRS4 (8471): insulin receptor substrate 4 [K17446]
  PIK3R3 (8503): phosphoinositide-3-kinase regulatory subunit 3 [K02649]
  SOCS1 (8651): suppressor of cytokine signaling 1 [K04694]
  IRS2 (8660): insulin receptor substrate 2 [K07187]
  SOCS2 (8835): suppressor of cytokine signaling 2 [K04695]
  SOCS3 (9021): suppressor of cytokine signaling 3 [K04696]
  CREB3L1 (90993): cAMP responsive element binding protein 3 like 1 [K09048]
  BCAR1 (9564): BCAR1 scaffold protein, Cas family member [K05726]
  CREB5 (9586): cAMP responsive element binding protein 5 [K09047]

## Compounds on the reference map, across all species
Calcium cation; Diacylglycerol; 3',5'-Cyclic AMP; D-myo-Inositol 1,4,5-trisphosphate

## Network elements
  GH-Jak-STAT signaling pathway (N00907): GH -> GHR -> JAK2 -> STAT5 => IGF1
  GHRHR-PKA-GH signaling pathway (N00910): GHRH -> GHRHR -> GNAS -> ADCY -> cAMP -> PKA -> CREB => POU1F1 => (GH1,GH2)

## Drugs
  Octreotide acetate (JAN); Somatropin (USP/INN); Mecasermin (USAN/INN); Lanreotide acetate (JAN/USAN); Pegvisomant (USAN/INN); Octreotide acetate (USP); Tesamorelin acetate (USAN); Pasireotide diaspartate; Pasireotide pamoate (JAN); Somatrogon (USAN/INN); Lutetium (177Lu) oxodotreotide (INN); Somapacitan (USAN/INN); Lonapegsomatropin (USAN/INN); Edotreotide gallium Ga-68; Copper Cu 64 dotatate; Lutetium Lu177 edotreotide (USAN); Paltusotine (USAN/INN); Paltusotine hydrochloride (USAN); Actinium Ac 225 dotatate (USAN)

## Related pathways
  MAPK signaling pathway; Calcium signaling pathway; cAMP signaling pathway; JAK-STAT signaling pathway

## References
  Nishad R et al. Growth Hormone and Metabolic Homeostasis Eur Med J 6:78-87 (2018)
  Lu M et al. Targeting growth hormone function: strategies and therapeutic applications. Signal Transduct Target Ther 4:3 (2019) doi:10.1038/s41392-019-0036-y
  Argetsinger LS and Carter-Su C. Mechanism of signaling by growth hormone receptor. Physiol Rev 76:1089-107 (1996) PMID:8874495
  Carter-Su C et al. Molecular mechanism of growth hormone action. Annu Rev Physiol 58:187-207 (1996) PMID:8815791
  Carter-Su C et al. Role of the tyrosine kinase JAK2 in signal transduction by growth hormone. Pediatr Nephrol 14:550-7 (2000) doi:10.1007/s004670000366
  Dehkhoda F et al. The Growth Hormone Receptor: Mechanism of Receptor Activation, Cell Signaling, and Physiological Aspects. Front Endocrinol (Lausanne) 9:35 (2018) doi:10.3389/fendo.2018.00035
  Carter-Su C et al. Growth hormone signaling pathways. Growth Horm IGF Res 28:11-5 (2016) doi:10.1016/j.ghir.2015.09.002
  Berryman DE et al. Developments in our understanding of the effects of growth hormone on white adipose tissue from mice: implications to the clinic. Expert Rev Endocrinol Metab 11:197-207 (2016) doi:10.1586/17446651.2016.1147950
  Zhu T et al. Growth hormone stimulates the formation of a multiprotein signaling complex involving p130(Cas) and CrkII. Resultant activation of c-Jun N-terminal kinase/stress-activated protein kinase (JNK/SAPK). J Biol Chem 273:33864-75 (1998) PMID:9837978
  Choi S (ed). Encyclopedia of Signaling Molecules Springer International Publishing doi:10.1007/978-1-4614-6438-9_101674-1
  Gracia-Navarro F et al. Research progress in the stimulatory inputs regulating growth hormone (GH) secretion. Comp Biochem Physiol B Biochem Mol Biol 132:141-50 (2002) doi:10.1016/s1096-4959(01)00544-9
  Bertherat J. Nuclear effects of the cAMP pathway activation in somatotrophs. Horm Res 47:245-50 (1997) PMID:9167959
  Tuggle CK and Trenkle A. Control of growth hormone synthesis. Domest Anim Endocrinol 13:1-33 (1996) PMID:8625613
  Cohen LE et al. CREB-independent regulation by CBP is a novel mechanism of human growth hormone gene expression. J Clin Invest 104:1123-30 (1999) doi:10.1172/JCI7308
  Khatib N et al. Ghrelin: ghrelin as a regulatory Peptide in growth hormone secretion. J Clin Diagn Res 8:MC13-7 (2014) doi:10.7860/JCDR/2014/9863.4767
  Lengyel AM. From growth hormone-releasing peptides to ghrelin: discovery of new modulators of GH secretion. Arq Bras Endocrinol Metabol 50:17-24 (2006) doi:10.1590/s0004-27302006000100004
  Anderson LL et al. Physiology of ghrelin and related peptides. Domest Anim Endocrinol 29:111-44 (2005) doi:10.1016/j.domaniend.2005.02.033
  Camina JP et al. Regulation of ghrelin secretion and action. Endocrine 22:5-12 (2003) doi:10.1385/ENDO:22:1:5
  Yang SK et al. Influence of membrane ion channel in pituitary somatotrophs by hypothalamic regulators. Cell Calcium 51:231-9 (2012) doi:10.1016/j.ceca.2011.12.005
  Melmed S. Acromegaly pathogenesis and treatment. J Clin Invest 119:3189-202 (2009) doi:10.1172/JCI39375
  Rouault AAJ et al. The GPCR accessory protein MRAP2 regulates both biased signaling and constitutive activity of the ghrelin receptor GHSR1a. Sci Signal 13:eaax4569 (2020) doi:10.1126/scisignal.aax4569
